MNXR207128: reaction in the MetaNetX namespace

Reaction: (2E)-Octenoyl-ACP + NADPH = Octanoyl-ACP + NADP(+)
Not balanced or not checked.
Compounds:
- (2E)-Octenoyl-ACP (MNXM1563643; vmhM:HC01594), C8H13OS*, charge 0, SMILES [*]SC(=O)/C=C/CCCCC
- NADPH (MNXM738702; chebi:57783), C21H26N7O17P3, charge -4, SMILES NC(=O)C1=CN([C@@H]2O[C@H](COP(=O)([O-])OP(=O)([O-])OC[C@H]3O[C@@H](N4C=NC5=C4N=CN=C5N)[C@H](OP(=O)([O-])[O-])[C@@H]3O)[C@@H](O)[C@H]2O)C=CC1
- Octanoyl-ACP (MNXM1563644; vmhM:HC01595), C8H15OS*, charge 0, SMILES [*]SC(=O)CCCCCCC
- NADP(+) (MNXM5; chebi:58349), C21H25N7O17P3, charge -3, SMILES NC(=O)C1=CC=C[N+]([C@@H]2O[C@H](COP(=O)([O-])OP(=O)([O-])OC[C@H]3O[C@@H](N4C=NC5=C4N=CN=C5N)[C@H](OP(=O)([O-])[O-])[C@@H]3O)[C@@H](O)[C@H]2O)=C1

The same reaction in each source database:
- VMH r0765: Nicotinamide adenine dinucleotide phosphate + Octanoyl-ACP => h + Nicotinamide adenine dinucleotide phosphate - reduced + (2E)-Octenoyl-ACP
